Candidate Homo sapiens genes, from OCR of the figure and alias matching: ATG5, ATG12, ATG7, MTOR, ATG10, ULK1, ULK2, ATG13, ATG101, SH3GLB1, UVRAG, BECN1, AMBRA1, STX17, PI3, ATG14, BCL2, ATG3, ATG4B

Caption: Schematic stages of the autophagic pathway. The process of autophagy progresses through several stages, including initiation, elongation, maturation, and degradation. Several stimuli are implicated in activation and inhibition of autophagy where the negative autophagic regulator; MTOR, is directly involved. Inhibition of MTOR, e.g., through nutrient starvation, rapamycin, or activation of AMP-activated protein kinase (AMPK) in energy-depleting conditions promotes autophagy. Activated AMPK inhibits also the MTOR downstream protein complex; the autophagic protein ULK1, which interacts with ATG13, ATG101 and RB1CC1. Conversely, nutrient-rich conditions deactivate MTOR and thereby suppress autophagy. Additionally, induction of the PI3K-AKT pathway by growth factors inhibits autophagy by activating MTOR and suppressing the BECN1-containing class III PtdIns3K complex. Activation of the ULK1 complex results in the translocation of the BECN1 complex to the assembly site of a phagophore and generates phosphatidylinositol-3-phosphate (PtdIns3P), which is involved in recruiting a number of ATG proteins. The BECN1 complex is activated by ATG14, SH3GLB1, UVRAG, and AMBRA1, and is suppressed by KIAA0226/Rubicon or BCL2. Elongation of the phagophore requires 2 ubiquitin-like conjugation systems, the ATG12–ATG5-ATG16L1 conjugation system and the microtubule-associated protein 1 light chain 3 (LC3) conjugation system. These conjugation systems require participation a range of proteases and ligases such as ATG3, ATG4B, ATG7, and ATG10 to trigger oligomerization on the outside of the membrane of the growing autophagosome. ATG9 and/or ATG16L1-positive vesicles are involved in membrane trafficking and formation of these autophagosomes. Under conditions of autophagosomal maturation, the ATG proteins are released back into the cytosol, and the final stages of autophagy can then be initiated by autophagosome-lysosome fusion using, for example, interaction between STX17, as an autophagosomal SNARE and its partners SNAP29 and VAMP8.
Paper: ATG16L1: A multifunctional susceptibility factor in Crohn disease. Mohammad Salem, et al. Autophagy. 2015 Apr;11(4):585-594. PMC4502774, Figure 1
Pathway figure: Schematic stages of the autophagic pathway
